ZMIZ1-AS1 (Homo sapiens): relations recorded in Comparative Toxicogenomics Database

ZMIZ1-AS1 is affected by Aflatoxin B2 alpha [PMID 30157460]; N,N-diethyl-m-toluamide [PMID 28991164]; aflatoxin B1 [PMID 30157460, 32234424]; aristolochic acid A [PMID 33212167]; benzo[a]pyrene [PMID 32234424]; benzo[e]pyrene [PMID 30157460]; bisphenol A [PMID 31601247]; cisplatin [PMID 27392435]; fipronil [PMID 28991164]; methapyrilene [PMID 30157460]; nickel atom [PMID 24768652, 25583101]; propanal [PMID 26079696]; propofol [PMID 35238236]; temozolomide [PMID 31758290]; valproic acid [PMID 29154799].